# CPN2
Organism: Homo sapiens
Identifier: P22792
Protein name: Carboxypeptidase N subunit 2

Regulation collected from pathway and interaction resources:
1. Binding partners, no direction known: ALG3 [KEGG]; CREB3 [KEGG]; NR4A1 [KEGG]; NR4A2 [KEGG]; TAS1R3 [KEGG]

Intercellular roles and location: ecm regulator, extracellular, receptor, secreted, secreted enzyme, secreted peptidase